MIR6780A (Homo sapiens): relations recorded in Comparative Toxicogenomics Database

MIR6780A is affected by decabromodiphenyl ether [PMID 34166751].